MNXR192634: Isovaleryl-coa dehydrogenase

Reaction: FADH2 + 3-methylbut-2-enoyl-CoA + 2 H(+) = 3-methylbutanoyl-CoA + FAD
Mass and charge balanced.
Compounds:
- FADH2 (MNXM1105762; chebi:58307), C27H33N9O15P2, charge -2, SMILES CC1=CC2=C(C=C1C)N(C[C@H](O)[C@H](O)[C@H](O)COP(=O)([O-])OP(=O)([O-])OC[C@H]1O[C@@H](N3C=NC4=C3N=CN=C4N)[C@H](O)[C@@H]1O)C1=C(N2)C(=O)NC(=O)N1
- 3-methylbut-2-enoyl-CoA (MNXM1363971; chebi:57344), C26H38N7O17P3S, charge -4, SMILES CC(C)=CC(=O)SCCNC(=O)CCNC(=O)[C@H](O)C(C)(C)COP(=O)([O-])OP(=O)([O-])OC[C@H]1O[C@@H](N2C=NC3=C2N=CN=C3N)[C@H](O)[C@@H]1OP(=O)([O-])[O-]
- H(+) (MNXM1; mnx:PROTON), H, charge 1, SMILES [H+]
- 3-methylbutanoyl-CoA (MNXM1363975; chebi:57345), C26H40N7O17P3S, charge -4, SMILES CC(C)CC(=O)SCCNC(=O)CCNC(=O)[C@H](O)C(C)(C)COP(=O)([O-])OP(=O)([O-])OC[C@H]1O[C@@H](N2C=NC3=C2N=CN=C3N)[C@H](O)[C@@H]1OP(=O)([O-])[O-]
- FAD (MNXM1364149; chebi:57692), C27H33N9O15P2, charge 0, SMILES CC1=CC2=C(C=C1C)N(C[C@H](O)[C@H](O)[C@H](O)COP(=O)(O)OP(=O)(O)OC[C@H]1O[C@@H](N3C=NC4=C3N=CN=C4N)[C@H](O)[C@@H]1O)C1=NC(=O)NC(=O)C1=N2
EC numbers: 1.3.8.4 (isovaleryl-CoA dehydrogenase); 1.3.8.7 (medium-chain acyl-CoA dehydrogenase); 1.3.99.10 (Transferred entry: 1.3.8.4); 1.3.99.3 (Transferred entry: 1.3.8.7, 1.3.8.8 and 1.3.8.9)

The same reaction in each source database:
- BiGG ACOAD8m (Isovaleryl-coa dehydrogenase): Flavin adenine dinucleotide reduced + 3-Methylbut-2-enoyl-CoA = Flavin adenine dinucleotide oxidized + Isovaleryl-CoA
- BiGG MBCOAi (3-Methylbutanoyl-CoA:(acceptor) 2,3-oxidoreductase): Flavin adenine dinucleotide reduced + 3-Methylbut-2-enoyl-CoA = Flavin adenine dinucleotide oxidized + Isovaleryl-CoA
- KEGG R04095 (3-methylbutanoyl-CoA:electron-transfer flavoprotein 2,3-oxidoreductase): 3-Methylbutanoyl-CoA + FAD <=> 3-Methylcrotonyl-CoA + FADH2
- SABIO-RK 3822: FAD + 3-Methylbutanoyl-CoA = FADH2 + 3-Methylcrotonyl-CoA
- ModelSEED rxn02866 (3-methylbutanoyl-CoA:(acceptor) 2,3-oxidoreductase; 3-Methylbutanoyl-CoA:(acceptor) 2,3-oxidoreductase; 3-methylbutanoyl-CoA:electron-transfer flavoprotein 2,3-oxidoreductase; Isovaleryl-CoA dehydrogenase; R04095): FAD + Isovaleryl-CoA = FADH2 + Dimethylacryloyl-CoA
- ModelSEED rxn27956 (Isovaleryl-CoA dehydrogenase; 3-Methylbutanoyl-CoA:(acceptor) 2,3-oxidoreductase; 3-methylbutanoyl-CoA:(acceptor) 2,3-oxidoreductase; 3-methylbutanoyl-CoA:electron-transfer flavoprotein 2,3-oxidoreductase; ISOVALERYL-COA-FAD-RXN.m): FAD + Isovaleryl-CoA = FADH2 + Dimethylacryloyl-CoA
- VMH ACOAD8: Flavin adenine dinucleotide oxidized + Isovaleryl-CoA => Flavin adenine dinucleotide reduced + 3-methylbut-2-enoyl-CoA(4-)
- VMH ACOAD8m: Flavin adenine dinucleotide oxidized + Isovaleryl-CoA => Flavin adenine dinucleotide reduced + 3-methylbut-2-enoyl-CoA(4-)
